a lyso-glycine lipid + a fatty acyl-[ACP] = a glycine lipid + holo-[ACP]
Rhea reaction RHEA:80951

Left side:
- a lyso-glycine lipid [N2-[(3R)-3-hydroxyacyl]-glycinate]: CHEBI:231742; formula C5H7NO4R, charge -1; SMILES [1*][C@@H](O)CC(=O)NCC(=O)[O-]
- a fatty acyl-[ACP]: GENERIC:14125; reactive part O-(S-fatty acylpantetheine-4'-phosphoryl)-L-serine residue (CHEBI:138651)
Right side:
- a glycine lipid [N2-[(3R)-3-(acyloxy)acyl]-glycinate]: CHEBI:231744; formula C6H6NO5R2, charge -1; SMILES [1*][C@H](CC(=O)NCC(=O)[O-])OC([2*])=O
- holo-[ACP]: GENERIC:9685; reactive part O-(pantetheine-4'-phosphoryl)-L-serine residue (CHEBI:64479)
Reaction SMILES (left to right): [1*][C@@H](O)CC(=O)NCC(=O)[O-].*N[C@@H](COP(=O)([O-])OCC(C)(C)[C@@H](O)C(=O)NCCC(=O)NCCSC(*)=O)C(*)=O>>[1*][C@H](CC(=O)NCC(=O)[O-])OC([2*])=O.*N[C@@H](COP(=O)([O-])OCC(C)(C)[C@@H](O)C(=O)NCCC(=O)NCCS)C(*)=O
Status: approved, chemically balanced.
General form of 1 reaction(s):
- N-[(3R)-3-hydroxyhexadecanoyl]-glycine + hexadecanoyl-[ACP] = N-[(3R)-3-(hexadecanoyloxy)hexadecanoyl]-glycine + holo-[ACP] (RHEA:80959)

Enzymes curated in Swiss-Prot (2 proteins, 2 organisms):
- Bacteroides thetaiotaomicron (strain ATCC 29148 / DSM 2079 / JCM 5827 / CCUG 10774 / NCTC 10582 / VPI-5482 / E50): glsA, Lyso-glycine lipid O-acyltransferase (Q8A248; physiological direction left-to-right; curator inference; PMID:30367006)
- Phocaeicola vulgatus (strain ATCC 8482 / DSM 1447 / JCM 5826 / CCUG 4940 / NBRC 14291 / NCTC 11154) (Bacteroides vulgatus): glsA, Lyso-glycine lipid O-acyltransferase (A6L080; physiological direction left-to-right; curator inference; PMID:30367006)

Literature: PMID:30367006
